Organism: Pseudomonas fluorescens (strain ATCC BAA-477 / NRRL B-23932 / Pf-5)

Member: 3-hydroxydecanoyl-[acyl-carrier-protein] dehydratase, gene fabA (PFL_1737), UniProt Q4KFX0, EC 4.2.1.59, 5.3.3.14
  a (3R)-hydroxyacyl-[ACP] = a (2E)-enoyl-[ACP] + H2O [RHEA:13097]
  (3R)-hydroxydecanoyl-[ACP] = (2E)-decenoyl-[ACP] + H2O [RHEA:41860]
  (2E)-decenoyl-[ACP] = (3Z)-decenoyl-[ACP] [RHEA:23568]
  Location: Cytoplasm
  Evidence for the pathway: by sequence model
Member: Enoyl-[acyl-carrier-protein] reductase [NADH], gene fabV (PFL_3335), UniProt Q4KBE3, EC 1.3.1.9
  a 2,3-saturated acyl-[ACP] + NAD(+) = a (2E)-enoyl-[ACP] + NADH + H(+) [RHEA:10240]
  Function: Involved in the final reduction of the elongation cycle of fatty acid synthesis (FAS II). Catalyzes the reduction of a carbon-carbon double bond in an enoyl moiety that is covalently linked to an acyl carrier protein (ACP).
  Evidence for the pathway: by sequence model

Pathway: fatty acid biosynthesis (lipid metabolism) in Pseudomonas fluorescens (strain ATCC BAA-477 / NRRL B-23932 / Pf-5).
